bZIP transcription factor complex, BACH2-MAFK
Organism: Homo sapiens
Complex Portal accession: CPX-2482
Assembly: Heterodimer

Transcription factor complex which binds to a specific DNA consensus sequence to regulate transcription. The DNA recognition sequence depends on the composition of the bZIP dimer with the complex either binding to the preferred region of one of the partners or to a novel bZIP cognate site. Acts as a transcriptional repressor binding to the MARE (Maf recognition element) site in gene promoters during specific stages of B-cell development and in neuronal cells.

Properties: Dimerization is mediated by the basic leucine-zipper (bZIP) 60-80 amino acid domain, consisting of a highly conserved DNA binding basic region and a more diversified leucine zipper dimerization region. The latter domain adopts an alpha helical structure where leucine, or leucine-like, side chains line up on the same side of the helix and interact with the alpha helix of the leucine zipper of the other family member to enable dimer formation. DNA binding specificity appears to be linked to low-affinity binding sites which guide transcription factors to their cognate target sites.

Gene Ontology: RNA polymerase II transcription regulator complex (GO:0090575); negative regulation of transcription by RNA polymerase II (GO:0000122); RNA polymerase II transcription regulatory region sequence-specific DNA binding (GO:0000977); DNA-binding transcription repressor activity, RNA polymerase II-specific (GO:0001227); nucleus (GO:0005634)

Components:
MAFK (Transcription factor MafK, UniProt O60675), 1 copy
BACH2 (Transcription regulator protein BACH2, UniProt Q9BYV9), 1 copy

Evidence: biological system reconstruction evidence based on paralogy evidence used in manual assertion (ECO:0005546)
References: PMID 23661758, PMID 27052415, PMID 28186491